Inhibition of reelin signaling via ubiquitination and degradation of DAB1 by the ECS(SOCS7) complex in the cortical plate of the developing cerebral cortex (Human).
GO-CAM causal activity model. Organism: Homo sapiens.

Activities in causal order:
1. receptor ligand activity, enabled by RELN [sequence similarity: GO_REF:0000024]
   input: LRP8 [GO_REF:0000024]
   occurs in: extracellular region [GO_REF:0000024]
   part of: reelin-mediated signaling pathway (part of layer formation in cerebral cortex) [GO_REF:0000024]
   directly positively regulates (+) step 2 (LRP8 reelin receptor activity) [sequence similarity: GO_REF:0000024]
2. reelin receptor activity, enabled by LRP8 [sequence similarity: GO_REF:0000024]
   input: FYN [GO_REF:0000024]
   occurs in: plasma membrane [PMID 30873003]
   part of: reelin-mediated signaling pathway (part of layer formation in cerebral cortex) [GO_REF:0000024]
   directly positively regulates (+) step 3 (FYN protein tyrosine kinase activity) [sequence similarity: GO_REF:0000024]
3. protein tyrosine kinase activity, enabled by FYN [mutant phenotype: PMID 16979591]
   input: DAB1 [GO_REF:0000024]
   part of: reelin-mediated signaling pathway [GO_REF:0000024]
   directly positively regulates (+) step 7 (DAB1 signaling adaptor activity) [mutant phenotype: PMID 16979591]
   provides input for step 5 (SOCS7 ubiquitin-like ligase-substrate adaptor activity) [mutant phenotype: PMID 16979591]
4. ubiquitin ligase complex scaffold activity, enabled by CUL5 [direct assay: PMID 34518685]
   part of: proteasome-mediated ubiquitin-dependent protein catabolic process [PMID 34518685]
   directly positively regulates (+) step 5 (SOCS7 ubiquitin-like ligase-substrate adaptor activity) [direct assay: PMID 34518685]
5. ubiquitin-like ligase-substrate adaptor activity, enabled by SOCS7 [sequence similarity: GO_REF:0000024]
   input: DAB1 [GO_REF:0000024]
   occurs in: cytoplasm (part of cortical plate) [PMID 17803907]
   part of: proteasome-mediated ubiquitin-dependent protein catabolic process (part of regulation of neuron migration) [GO_REF:0000024]
   directly positively regulates (+) step 6 (RNF7 ubiquitin protein ligase activity) [sequence similarity: GO_REF:0000024]
6. ubiquitin protein ligase activity, enabled by RNF7 [direct assay: PMID 34518685]
   input: DAB1 [GO_REF:0000024]
   part of: proteasome-mediated ubiquitin-dependent protein catabolic process (part of regulation of neuron migration) [GO_REF:0000024]
   directly negatively regulates (-) step 7 (DAB1 signaling adaptor activity) [direct assay: PMID 34518685]
7. signaling adaptor activity, enabled by DAB1 [sequence similarity: GO_REF:0000024]
   occurs in: cytoplasm [GO_REF:0000024]
   part of: reelin-mediated signaling pathway (part of layer formation in cerebral cortex) [GO_REF:0000024]

Gene products: CUL5, DAB1, FYN, LRP8, RELN, RNF7, SOCS7